Relations of Homo sapiens MAVS in Comparative Toxicogenomics Database, through Pathway Commons
Pathway Commons computed the links between genes from records about chemicals. Many just mean that two genes share a chemical or a treatment in the cited papers.

MAVS controls expression of CXCL10 [PMID 27183587]; CXCL8 [PMID 27183587]; IL6 [PMID 27183587]; NFKBIA [PMID 27183587]; SELE [PMID 27183587]; VCAM1 [PMID 27183587].
MAVS has its expression controlled by MIR29A [PMID 36174668]; NOG [PMID 27188386].
MAVS has its state changed by AQP7 [PMID 11972053, 32406909]; AQP9 [PMID 11972053, 19341753, 32406909]; AS3MT [PMID 28537708, 32406909]; CTSL [PMID 23968587, 32406909]; GSTO1 [PMID 16930657, 32406909]; OGA; PNP [PMID 12928150, 19248796, 32406909]; SLCO1B1 [PMID 16479312, 32406909].
MAVS is affected by 4,4'-sulfonyldiphenol [PMID 31945527, 34186270]; Arsenic [PMID 25304211]; Bisphenol B [PMID 34186270]; Delta(9)-tetrahydrocannabinol [PMID 29691375, 30283037]; FR900359 [PMID 37730182]; N(alpha)-methyl-L-tryptophan [PMID 31054353]; N-methyl-4-phenylpyridinium [PMID 36174668]; acrylamide [PMID 32763439]; arsenite(3-) [PMID 32406909]; beauvericin [PMID 29203277]; bisphenol A [PMID 33376534]; bisphenol F [PMID 34186270]; butanal [PMID 26079696]; cadmium atom [PMID 35301059]; caffeine [PMID 35688186]; cisplatin [PMID 27594783]; copper(II) sulfate [PMID 19549813]; coumarin [PMID 35688186]; dicrotophos [PMID 28302478]; dorsomorphin [PMID 27188386]; doxorubicin [PMID 29803840]; enzyme inhibitor [PMID 23301498]; hydrogen peroxide [PMID 25321315]; hydroxychloroquine [PMID 25321315]; ivermectin [PMID 32959892].
MAVS is affected by methyl methanesulfonate [PMID 23649840]; ozone [PMID 35430440]; paracetamol [PMID 21420995, 22230336, 33387578]; temozolomide [PMID 31758290]; valproic acid [PMID 25979313, 26272509, 27188386, 28001369, 29154799].
MAVS is in a complex with G3BP1.